Drug: Orbifloxacin (USP/INN)
KEGG drug D08299
Also called: Orbax [veterinary] (TN)

[Properties]
- Formula: C19H20F3N3O3
- Exact mass: 395.1457
- Mol weight: 395.37

[Efficacy]
- Antibacterial (veterinary), Nucleic acid biosynthesis inhibitor

[Targets]
- DNA gyrase

[Interactions]
- Drug interaction

[Class]
- Antibacterial
- DG01550  Quinolone
- DG01549  Fluoroquinolone

[Classification]
- Drug groups > Antibacterial > DG01550  Quinolone > DG01549  Fluoroquinolone
- Antimicrobials > Antibacterials > Nucleic acid synthesis inhibitor > Fluoroquinolone

[Comment]
- Fluoroquinolones

[Cross-references]
- CAS: 113617-63-3
- PubChem: 96024986
- ChEBI: 183823
- LigandBox: D08299
- NIKKAJI: J323.323E
